EC 4.1.2.63: 2-hydroxyacyl-CoA lyase (BRENDA)
MetaCyc pathways: 3-methyl-branched fatty acid alpha-oxidation; ceramide degradation by alpha-oxidation

Casteels, M.; Sniekers, M.; Fraccascia, P.; Mannaerts, G.P.; Van Veldhoven, P.P. The role of 2-hydroxyacyl-CoA lyase, a thiamin pyrophosphate-dependent enzyme, in the peroxisomal metabolism of 3-methyl-branched fatty acids and 2-hydroxy straight-chain fatty acids (2007), Biochem. Soc. Trans., 35, 876-880 .
Organisms: Homo sapiens, Rattus norvegicus
Protein: HACL1 (Q9UJ83) [Homo sapiens]; Hacl1 (Q8CHM7) [Rattus norvegicus]
Natural substrates and products: 2-hydroxyphytanoyl-CoA -> pristanal + formyl-CoA [Rattus norvegicus, Homo sapiens]; a 2-hydroxy-3-methyl-Cn-fatty-acyl-CoA -> a 2-methyl-branched Cn-1-fatty aldehyde + formyl-CoA [Rattus norvegicus, Homo sapiens]
Substrates and products: 2-hydroxyoctadecanoyl-CoA -> heptadecanal + formyl-CoA [Rattus norvegicus, Homo sapiens]
Cofactors: thiamine diphosphate (dependent on) [Rattus norvegicus, Homo sapiens]
Metals and ions: Mg2+ (required) [Rattus norvegicus, Homo sapiens]
Localisation: peroxisome [Rattus norvegicus, Homo sapiens]
Subunits: homotetramer (4 * 63000, calculated from amino acid sequence) [Rattus norvegicus, Homo sapiens]
Names used: 2-HPCL [Rattus norvegicus, Homo sapiens]; 2-hydroxyacyl-CoA lyase [Rattus norvegicus, Homo sapiens]; 2-hydroxyphytanoyl-CoA lyase [Rattus norvegicus, Homo sapiens]; HACL1 [Rattus norvegicus, Homo sapiens]

Fraccascia, P.; Casteels, M.; De Schryver, E.; Van Veldhoven, P.P. Role of thiamine pyrophosphate in oligomerisation, functioning and import of peroxisomal 2-hydroxyacyl-CoA lyase (2011), Biochim. Biophys. Acta, 1814, 1226-1233 .
Organisms: Homo sapiens
Protein: HACL1 (Q9UJ83)
Natural substrates and products: a 2-hydroxy-3-methyl-Cn-fatty-acyl-CoA -> a 2-methyl-branched Cn-1-fatty aldehyde + formyl-CoA
Substrates and products: 2-hydroxy-3-methylhexadecanoyl-CoA -> 3-methylpentadecanal + formyl-CoA
Cofactors: thiamine diphosphate
Metals and ions: Mg2+ (required)
Specific activity: 500 µmol/min/mg (recombinant wild type enzyme, with 2-hydroxy-3-methylhexadecanoyl-CoA as substrate, pH and temperature not specified in the publication)
Localisation: peroxisome
Variants: D455S (the mutation within the thiamine diphosphate binding domain of the enzyme does not affect the targeting upon expression in transfected CHO cells, although enzyme activity is reduced to 5.38% of wild type activity); D455S/S456R (the mutation within the thiamine diphosphate binding domain of the enzyme does not affect the targeting upon expression in transfected CHO cells, although enzyme activity is reduced to 2.43% of wild type activity); S456R (the mutation within the thiamine diphosphate binding domain of the enzyme does not affect the targeting upon expression in transfected CHO cells, although enzyme activity is reduced to 2.17% of wild type activity)
Subunits: x * 64000, SDS-PAGE
Cloning: expressed in CHO cells and Saccharomyces cerevisiae strain CB80
Names used: 2-hydroxyacyl-CoA lyase; HACL1

Mezzar, S.; De Schryver, E.; Asselberghs, S.; Meyhi, E.; Morvay, P.L.; Baes, M.; Van Veldhoven, P.P. Phytol-induced pathology in 2-hydroxyacyl-CoA lyase (HACL1) deficient mice. Evidence for a second non-HACL1-related lyase (2017), Biochim. Biophys. Acta Mol. Cell Biol. Lipids, 1862, 972-990 .
Organisms: Mus musculus
Protein: Hacl1 (Q9QXE0)
Natural substrates and products: 2-hydroxyphytanoyl-CoA -> pristanal + formyl-CoA
Substrates and products: 2-hydroxyoctadecanoyl-CoA -> heptadecanal + formyl-CoA
Cofactors: thiamine diphosphate
Metals and ions: Mg2+ (required)
Function: malfunction (enzyme deficiency is not associated with a severe phenotype, but in combination with phytanic acid intake it might present with phytanic acid elevation and resemble a Refsum like disorder)
Localisation: peroxisome
Source tissue: brain; hepatocyte; liver
Subunits: homotetramer (4 * 60000, calculated from amino acid sequence)
Names used: 2-hydroxyacyl-CoA lyase; HACL1

Foulon, V.; Sniekers, M.; Huysmans, E.; Asselberghs, S.; Mahieu, V.; Mannaerts, G.P.; Van Veldhoven, P.P.; Casteels, M. Breakdown of 2-hydroxylated straight chain fatty acids via peroxisomal 2-hydroxyphytanoyl-CoA lyase a revised pathway for the alpha-oxidation of straight chain fatty acids (2005), J. Biol. Chem., 280, 9802-9812 .
Organisms: Rattus norvegicus
Protein: Hacl1 (Q8CHM7)
Natural substrates and products: 2-hydroxyphytanoyl-CoA -> pristanal + formyl-CoA; a 2-hydroxy-3-methyl-Cn-fatty-acyl-CoA -> a 2-methyl-branched Cn-1-fatty aldehyde + formyl-CoA
Substrates and products: 2-hydroxy-3-methylhexadecanoyl-CoA -> 2-hydroxy-3-methylpentadecanal + formyl-CoA; 2-hydroxyoctadecanoyl-CoA -> heptadecanal + formyl-CoA; no activity toward 3-methylhexadecanoyl-CoA, hexadecanoyl-CoA, 3-hydroxyhexadecanoyl-CoA, octadecanoyl-CoA, 2-hydroxy-3-methylhexadecanoic acid, 3-methylhexadecanoic acid, hexadecanoic acid, and 2-hydroxyhexadecanoic acid. The addition of 0.05 mM 2-hydroxyhexadecanoyl-CoA or 2-hydroxyoctadecanoyl-CoA to incubations with 0.01 mM 2-hydroxy-3-methylhexadecanoyl-CoA reduces the cleavage rates to a major extent
Cofactors: ATP (dependent on. No oxidation is detected upon the addition of GTP or AMP); CoA (dependent on. CoA cannot be replaced by desulfo-CoA or dephospho-CoA); NAD+ (dependent on. Extra addition of NAD+ results in a 20% increase of total oxidation); thiamine diphosphate (dependent on)
Metals and ions: Mg2+ (required)
Inhibitors (-): not inhibited in the presence of 2-keto-octanoate, 2-hydroxyhexadecanoic acid, 2-methylhexadecanoyl-CoA, 2-methylhexadecanoic acid, 3-methylhexadecanoyl-CoA, 3-hydroxy-3-methylhexadecanoyl-CoA, or 3-hydroxy-2-methylhexadecanoyl-CoA. 2-Hydroxy straight chain acyl-CoA esters compete with 2-hydroxy-3-methyl-branched acyl-CoAs for cleavage by the enzyme
Function: metabolism (essential enzyme in the peroxisomal alpha-oxidation of 3-methyl-branched fatty acids such as phytanic acid)
Localisation: peroxisome
Source tissue: hepatocyte; liver
Subunits: x * 63000, SDS-PAGE
Cloning: expressed in Saccharomyces cerevisiae strain CB80
Purification: Ni-NTA agarose column chromatography
Names used: 2-HPCL; 2-hydroxyphytanoyl-CoA lyase

Jenkins, B.; de Schryver, E.; Van Veldhoven, P.P.; Koulman, A. Peroxisomal 2-hydroxyacyl-CoA lyase is involved in endogenous biosynthesis of heptadecanoic acid (2017), Molecules, 22, 1718 .
Organisms: Mus musculus
Protein: Hacl1 (Q9QXE0)
Natural substrates and products: 2-hydroxyphytanoyl-CoA -> pristanal + formyl-CoA
Cofactors: thiamine diphosphate
Function: metabolism (the enzyme plays a significant but not essential role in the biosynthesis of heptadecanoic acid in the liver tissue)
Localisation: peroxisome
Source tissue: liver
Names used: 2-hydroxyacyl-CoA lyase; HACL1

Foulon, V.; Antonenkov, V.D.; Croes, K.; Waelkens, E.; Mannaerts, G.P.; Van Veldhoven, P.P.; Casteels, M. Purification, molecular cloning, and expression of 2-hydroxyphytanoyl-CoA lyase, a peroxisomal thiamine pyrophosphate-dependent enzyme that catalyzes the carbon-carbon bond cleavage during alpha-oxidation of 3-methyl-branched fatty acids (1999), Proc. Natl. Acad. Sci. USA, 96, 10039-10044 .
Organisms: Homo sapiens, Rattus norvegicus
Protein: HACL1 (Q9UJ83) [Homo sapiens]; Hacl1 (Q8CHM7) [Rattus norvegicus]
Natural substrates and products: 2-hydroxyphytanoyl-CoA -> pristanal + formyl-CoA [Rattus norvegicus, Homo sapiens]; a 2-hydroxy-3-methyl-Cn-fatty-acyl-CoA -> a 2-methyl-branched Cn-1-fatty aldehyde + formyl-CoA [Rattus norvegicus, Homo sapiens]
Substrates and products: 2-hydroxy-3-methylhexadecanoyl-CoA -> 2-methylpentadecanal + formyl-CoA [Rattus norvegicus, Homo sapiens]
Cofactors: thiamine diphosphate (dependent on) [Rattus norvegicus, Homo sapiens]
Metals and ions: Mg2+ (optimum activity in the presence of 0.8 mM Mg2+) [Rattus norvegicus, Homo sapiens]
KM: 0.015 mM for 2-hydroxy-3-methylhexadecanoyl-CoA (at pH 7.5 and 37°C) [Homo sapiens]
Localisation: peroxisome [Rattus norvegicus, Homo sapiens]
Source tissue: kidney (highest expression in liver and kidney) [Homo sapiens]; liver [Rattus norvegicus]; liver (highest expression in liver and kidney) [Homo sapiens]
Subunits: homotetramer (4 * 63000, SDS-PAGE) [Rattus norvegicus, Homo sapiens]; homotetramer (4 * 63732, calculated from amino acid sequence) [Homo sapiens]
pH optimum: 7.5-8 (in Tris buffer) [Rattus norvegicus, Homo sapiens]
Purification: DEAE-Sepharose column chromatography, phosphocellulose chromatography, and Ultrogel AcA-34 gel filtration [Rattus norvegicus]
Names used: 2-HPCL [Rattus norvegicus, Homo sapiens]; 2-hydroxyphytanoyl-CoA lyase [Rattus norvegicus, Homo sapiens]